Type: protein
Organism: Homo sapiens

Curated causal relations that act on it:
ACE (Angiotensin-converting enzyme) up-regulates the activity of [this protein] by cleavage.
  Evidence (PMID 11076943; Homo sapiens): Angiotensin I-converting enzyme is a zinc metallopeptidase that plays an important role in blood pressure regulation by cleaving the inactive decapeptide angiotensin I to angiotensin II, a potent vasopressor octapeptide.

ACE2 (Angiotensin-converting enzyme 2) up-regulates the activity of [this protein] by cleavage at Pro40 (GDRVYIHpFHLVIHN), His42 (RVYIHPFhLVIHNES).
  Evidence (PMID 11815627; in vitro): The ACE2 hydrolytic activity is dependent on the C terminus sequence of the substrate, which is evident from the data with the angiotensin peptides. After 2 h, ACE2 hydrolyzes Ang I partially and Ang II completely, although there is no hydrolysis of angiotensin 1–9, angiotensin 1–7, and angiotensin 1–5, which possess the same N terminus.

CTSG (Cathepsin G) up-regulates the activity of [this protein] by cleavage at Phe41 (DRVYIHPfHLVIHNE).
  Evidence (PMID 11747312; in vitro): Cathepsin G, elastase, and proteinase 3 are serine proteinases released by activated neutrophils. Cathepsin G can cleave [this protein] to release angiotensin II, but this activity has not been previously reported for elastase or proteinase 3. In this study we show that elastase and proteinase 3 can release angiotensin I from [this protein] and release angiotensin II from angiotensin I and [this protein].

ELANE (Neutrophil elastase) up-regulates the activity of [this protein] by cleavage at Phe41 (DRVYIHPfHLVIHNE).
  Evidence (PMID 11747312; in vitro): Cathepsin G, elastase, and proteinase 3 are serine proteinases released by activated neutrophils. Cathepsin G can cleave [this protein] to release angiotensin II, but this activity has not been previously reported for elastase or proteinase 3. In this study we show that elastase and proteinase 3 can release angiotensin I from [this protein] and release angiotensin II from angiotensin I and [this protein].

PRTN3 (Myeloblastin) up-regulates the activity of [this protein] by cleavage at Phe41 (DRVYIHPfHLVIHNE).
  Evidence (PMID 11747312; in vitro): Cathepsin G, elastase, and proteinase 3 are serine proteinases released by activated neutrophils. Cathepsin G can cleave [this protein] to release angiotensin II, but this activity has not been previously reported for elastase or proteinase 3. In this study we show that elastase and proteinase 3 can release angiotensin I from [this protein] and release angiotensin II from angiotensin I and [this protein].

REN (Renin) up-regulates the activity of [this protein] by cleavage.
  Evidence (PMID 16816138; Homo sapiens): [this protein], an _-glycoprotein, is released from the liver (152, 250, 444) and is cleaved in the circulation by the enzyme renin that is secreted from the juxtaglomerular apparatus of the kidney (245, 250, 540, 631) to form the decapeptide angiotensin (ANG) I

Regulated entity: AGT
Identifier: P01019
Protein name: Angiotensinogen